Pathway figure: Signaling by the TNFR superfamily in B-cell biology and disease
Paper: Signaling by the TNFR superfamily in B-cell biology and disease. Robert C. Rickert, et al. Immunol Rev. ;244(1):115-133. PMC3202302, F4
Possible Homo sapiens genes, matched automatically to the figure's text: CD19, PI3, PTEN, TRAF3, SYK, TRAF2, BLNK, BTK, PLCG2, PDK1, MALT1, GSK3B, RELB, BAD, STS, FOXO1, 108348016

Caption: Signaling via the BCR and BAFF-R are both critical for B-cell maturity and homeostasis. Phosphorylation of tyrosine residues in the immunoreceoptor tyrosine activation motifs (ITAMs) of the cytoplasmic tails of BCR-associated Igα and Igβ chains initiates BCR-proximal signaling and the formation of an active signalosome. Phosphorylation of ITAM tyrosines by Src family kinases leads to the recruitment and activation of the kinase Syk and the Tec family kinase BTK, as well as phosphorylation and recruitment of the adaptor BLNK and the lipase PLCγ2. The assembly of an active BCR-proximal signaling complex ultimately leads to activation of MAPKs (not pictured) and canonical NFκB signaling via PKCβ and the CARMA1-MALT1-BCL10 complex which functions to activate IKK1/IKK2. Activation of the IKK1-IKK2-NEMO complex results in phosphorylation of IκBα, marking it for ubiquitination and proteosomal degradation. Activation of canonical NFκB signaling by the BCR leads to induction of transcription of p100, BAFF-R, and cRel (among others), which are critical for BAFF-R signaling. The CD19 coreceptor molecule promotes activation of the PI3K pathway leading to activation of AKT. AKT activation promotes B-cell survival and metabolism through the inhibition of FOXO1, upregulation of MCL-1 and inhibition of BIM, as well as activation of the mTORC1 complex. BAFF-R signaling also activates PI3K (via an unknown mechanism), as well as non-canonical NFκB signaling. Following BAFF engagement of the BAFF-R, TRAF2 and TRAF3 are recruited leading to the release of NIK, which phosphorylates IKK1 leading to p100 processing to p52 and activation of non-canonical NFκB.
